Relations of Homo sapiens MXD3 in Comparative Toxicogenomics Database, through Pathway Commons

MXD3 is affected by 17beta-estradiol [PMID 23019147, 31614463]; 2,3,7,8-tetrachlorodibenzodioxine [PMID 19684285, 33387578]; Arsenic [PMID 18414638]; N(alpha)-methyl-L-tryptophan [PMID 31054353]; N-Nitrosopyrrolidine [PMID 32234424]; acrolein [PMID 32699268]; acrylamide [PMID 32763439]; aflatoxin B1 [PMID 32234424]; all-trans-retinoic acid [PMID 33167477]; alpha-pinene [PMID 32699268]; benzo[a]pyrene [PMID 27901495]; butanal [PMID 26079696]; calcitriol [PMID 21592394]; curcumin [PMID 15713895, 17198877]; cycloheximide [PMID 19684285]; cyclosporin A [PMID 25562108]; cytarabine [PMID 21198554]; diallyl trisulfide [PMID 34995734]; diazinon [PMID 22964155]; dicrotophos [PMID 28302478]; ozone [PMID 32699268, 35430440]; perfluorooctanoic acid [PMID 36326898]; propanal [PMID 26079696]; sodium arsenite [PMID 17998272, 34032870]; sunitinib [PMID 31533062].
MXD3 is affected by testosterone [PMID 21592394]; titanium dioxide [PMID 34973136]; troglitazone [PMID 19140230]; valproic acid [PMID 23527032]; volatile organic compound [PMID 32699268].